Pathway figure: Paeonol Attenuates Hepatic Ischemia/Reperfusion Injury by Modulating the Nrf2/HO-1 and TLR4/MYD88/NFKB Signaling Pathways
Paper: Paeonol Attenuates Hepatic Ischemia/Reperfusion Injury by Modulating the Nrf2/HO-1 and TLR4/MYD88/NF-κB Signaling Pathways. Mohamed A. Morsy, et al. Antioxidants (Basel). 2022 Sep;11(9):1687. PMC9495847, F10
Candidate Homo sapiens genes, from OCR of the figure and alias matching: MYD88, TLR4, KEAP1, BAX

Caption: Schematic diagram illustrating the proposed molecular mechanisms underlying the protective effects of paeonol (PAE) in hepatic ischemia/reperfusion (HIR) in rats. (1) Under resting conditions, Kelch-like ECH-associated protein 1 (Keap-1) forms a complex, which leads to the ubiquitination and degradation of nuclear factor erythroid-2-related factor 2 (Nrf2). HIR triggers the increase in reactive oxygen species (ROS), which causes Nrf2 to dissociate from its complex and translocates into the nucleus, where it forms a complex with small Maf proteins (sMaf) and antioxidant response elements (AREs). The formed complex guides the transcription of cytoprotective genes, such as heme-oxygenase-1 (HO-1). PAE augments the Nrf2/HO-1 pathway, while the HIR inhibits its full efficiency. (2) HIR stimulates toll-like receptor 4 (TLR4)/myeloid differentiation primary response gene 88 (MYD88) signaling pathway, which is a critical activator for nuclear factor kappa-B (NF-κB). IκBα, a negative regulator of NF-κB, is phosphorylated and ubiquitinated, allowing for its proteasomal degradation. This leads to freeing the NF-κB subunit and its translocation to the nucleus, where it hetero-dimerizes at the κB response element (κBRE). This further stimulates the transcription of various pro-inflammatory mediators, such as tumor necrosis factor-α (TNF-α) and regulates the pro-apoptotic molecule Bcl-2-associated X protein (Bax) and the anti-apoptotic molecule B-cell lymphoma 2 (Bcl-2). As indicated, PAE inhibits TLR4/MYD88/NF-κB pathways, while HIR enhances their signaling. In addition, PAE inhibits the apoptotic cascade by stimulating Bcl-2, while inhibiting Bax ameliorating HIR-induced apoptosis. Several cross-talks between the three different molecular signaling pathways are illustrated.
